EC 6.4.1.4: methylcrotonoyl-CoA carboxylase (BRENDA) (part 2 of 2)
Reaction: ATP + 3-methylcrotonoyl-CoA + HCO3- + H+ = ADP + phosphate + 3-methylglutaconyl-CoA

Anderson, M.D.; Che, P.; Song, J.; Nikolau, B.J.; Wurtele, E.S. 3-Methylcrotonyl-coenzyme A carboxylase is a component of the mitochondrial leucine catabolic pathway in plants (1998), Plant Physiol., 118, 1127-1138.
Organisms: Glycine max
Protein: soybean, cv Corsoy 79
Natural substrates and products: 3-methylcrotonyl-CoA + ATP + HCO3- -> 3-methylglutaconyl-CoA + ADP + phosphate (mitochondrial leucine catabolic pathway)
Substrates and products: 3-methylcrotonyl-CoA + ATP + HCO3- -> 3-methylglutaconyl-CoA + ADP + phosphate; IV-CoA and alpha-KIC are no substrates
Metals and ions: Mg2+ (Mg-ATP-dependent carboxylation)
Localisation: mitochondrion
Names used: 3-methylcrotonyl-coenzyme A carboxylase; MCCase

Che, P.; Wurtele, E.S.; Nikolau, B.J. Metabolic and environmental regulation of 3-methylcrotonyl-coenzyme A carboxylase expression in Arabidopsis (2002), Plant Physiol., 129, 625-637.
Organisms: Arabidopsis thaliana, Arabidopsis sp.
Protein: MCCA (Q42523) [Arabidopsis thaliana]
Natural substrates and products: ATP + 3-methylcrotonyl-CoA + HCO3- => ADP + phosphate + 3-methylglutaconyl-CoA (mitochondrial catabolism of leucine, also might function in the catabolism of isoprenoids and the mevalonate shunt) [Arabidopsis thaliana]
Substrates and products: ATP + 3-methylcrotonyl-CoA + HCO3- => ADP + phosphate + 3-methylglutaconyl-CoA [Arabidopsis thaliana]
Localisation: mitochondrion [Arabidopsis thaliana]
Subunits: heteromeric enzyme composed of 2 kinds of subunits, biotinylated MCC-A and non-, biotinylated MCC-B [Arabidopsis thaliana]
Cloning: singlecopy gene encoding MCC-A subunit isolated nd characterized [Arabidopsis sp.]
Names used: 3-methylcrotonyl-coenzyme A carboxylase [Arabidopsis thaliana]; MCCase [Arabidopsis thaliana]

Che, P.; Weaver, L.M.; Wurtele, E.S.; Nikolau, B.J. The role of biotin in regulating 3-methylcrotonyl-coenzyme a carboxylase expression in Arabidopsis (2003), Plant Physiol., 131, 1479-1486.
Organisms: Arabidopsis sp.
Protein: Columbia ecotype
Natural substrates and products: ATP + 3-methylcrotonyl-CoA + HCO3- => ADP + phosphate + 3-methylglutaconyl-CoA
Cofactors: biotin (plays a role in regualtion of gene expression in addition to its role as a covalently bound group)
Names used: 3-methylcrotonyl-CoA carboxylase; MCCase

Sloane, V.; Waldrop, G.L. Kinetic characterization of mutations found in propionic acidemia and methylcrotonylglycinuria: Evidence for cooperativity in biotin carboxylase (2004), J. Biol. Chem., 279, 15772-15778.
Organisms: Escherichia coli
Natural substrates and products: ATP + acetyl-CoA + HCO3- <=> ADP + malonyl-CoA + phosphate
Metals and ions: Mg2+
KM: 0.081 mM for ATP
Variants: M169K (mutant with lack of carboxylation activity); R338Q (mutant with lack of carboxylation activity); R338S (mutant with lack of carboxylation activity); R385S (human mutant leading to methylcrotonylglycinuria)
Subunits: homodimer (alphabeta)
Names used: MCC

Stadler, S.C.; Polanetz, R.; Meier, S.; Mayerhofer, P.U.; Herrmann, J.M.; Anslinger, K.; Roscher, A.A.; Roeschinger, W.; Holzinger, A. Mitochondrial targeting signals and mature peptides of 3-methylcrotonyl-CoA carboxylase (2005), Biochem. Biophys. Res. Commun., 334, 939-946.
Organisms: Homo sapiens
Natural substrates and products: ATP + 3-methylcrotonyl-CoA + HCO3- -> ADP + 3-methylglutaconyl-CoA + phosphate
Localisation: mitochondrial matrix
Source tissue: kidney
Subunits: heteromer (alphabeta, 62000 + 87000, SDS-PAGE)
Cloning: expression as fusion proteins in human fibroblasts
Names used: MCC

Rodriguez, J.M.; Ruiz-Sala, P.; Ugarte, M.; Penalva, M.A. Fungal metabolic model for 3-methylcrotonyl-CoA carboxylase deficiency (2004), J. Biol. Chem., 279, 4578-4587.
Organisms: Aspergillus nidulans
Localisation: mitochondrion
Subunits: heterodimer (6x alphabeta)
Names used: MCC

Baykal, T.; Gokcay, G.H.; Ince, Z.; Dantas, M.F.; Fowler, B.; Baumgartner, M.R.; Demir, F.; Can, G.; Demirkol, M. Consanguineous 3-methylcrotonyl-CoA carboxylase deficiency: early-onset necrotizing encephalopathy with lethal outcome (2005), J. Inherit. Metab. Dis., 28, 229-233.
Organisms: Homo sapiens
Localisation: mitochondrion
Source tissue: fibroblast
Subunits: heteromer (alphabeta)
Names used: MCC

Baumgartner, M.R. Molecular mechanism of dominant expression in 3-methylcrotonyl-CoA carboxylase deficiency (2005), J. Inherit. Metab. Dis., 28, 301-309.
Organisms: Homo sapiens
Natural substrates and products: ATP + 3-methylcrotonyl-CoA + HCO3- -> ADP + 3-methylglutaconyl-CoA + phosphate
Localisation: mitochondrion
Source tissue: fibroblast
Variants: R385S (mutant leading to biochemical abnormalities and clinical symptoms in heterozygous individuals)
Subunits: heteromer (alphabeta)
Names used: MCC

Abe, S.; Chamnan, C.; Miyamoto, K.; Minamino, Y.; Nouda, M. Isolation and identification of 3-methylcrotonyl coenzyme A carboxylase cDNAs and pyruvate carboxylase, and their expression in red seabream (Pagrus major) organs (2004), Mar. Biotechnol., 6, 527-540.
Organisms: Pagrus major
Natural substrates and products: ATP + 3-methylcrotonyl-CoA + HCO3- -> ADP + 3-methylglutaconyl-CoA + phosphate
Source tissue: heart (only trace levels); liver; liver (only trace levels); ovary; skeletal muscle; spleen (only trace levels)
Subunits: heteromer (76000, SDS-PAGE)
Molecular weight: 76000 Da (76000, SDS-PAGE)
Names used: MCCase

Hoschle, B.; Gnau, V.; Jendrossek, D. Methylcrotonyl-CoA and geranyl-CoA carboxylases are involved in leucine/isovalerate utilization (Liu) and acyclic terpene utilization (Atu), and are encoded by liuB/liuD and atuC/atuF, in Pseudomonas aeruginosa (2005), Microbiology, 151, 3649-3656.
Organisms: Pseudomonas aeruginosa, Pseudomonas aeruginosa PAo1 Smr ins-atuF
Natural substrates and products: ATP + 3-methylcrotonyl-CoA + HCO3- -> ADP + 3-methylglutaconyl-CoA + phosphate [Pseudomonas aeruginosa, Pseudomonas aeruginosa PAo1 Smr ins-atuF]
Subunits: x * 74000, SDS-PAGE [Pseudomonas aeruginosa]
Molecular weight: 74000 Da (x * 74000, SDS-PAGE) [Pseudomonas aeruginosa]
Names used: Mcase [Pseudomonas aeruginosa]

Murin, R.; Verleysdonk, S.; Rapp, M.; Hamprecht, B. Immunocytochemical localization of 3-methylcrotonyl-CoA carboxylase in cultured ependymal, microglial and oligodendroglial cells (2006), J. Neurochem., 97, 1393-1402.
Organisms: Rattus norvegicus
Protein: Mccc1 (Q5I0C3)
Natural substrates and products: ATP + 3-methylcrotonoyl-CoA + HCO3- -> ADP + phosphate + 3-methylglutaconyl-CoA (enzyme is involved in leucine catabolic pathway)
Source tissue: brain (presence of mRNA as well as protein of both subunits of 3-methylcrotonyl-CoA carboxylase in ependymocyte, microglial cell and oligodendrocyte cultures derived from the brains of newborn rats); ependymocyte (presence of mRNA as well as protein of both subunits of 3-methylcrotonyl-CoA carboxylase in ependymocyte, microglial cell and oligodendrocyte cultures derived from the brains of newborn rats); microglia (presence of mRNA as well as protein of both subunits of 3-methylcrotonyl-CoA carboxylase in ependymocyte, microglial and oligodendrocyte cultures derived from the brains of newborn rats); oligodendrocyte (presence of mRNA as well as protein of both subunits of 3-methylcrotonyl-CoA carboxylase in ependymocyte, microglial cell and oligodendroglial cell cultures derived from the brains of newborn rats)
Names used: 3-methylcrotonyl-CoA carboxylase

Chu, C.H.; Cheng, D. Expression, purification, characterization of human 3-methylcrotonyl-CoA carboxylase (MCCC) (2007), Protein Expr. Purif., 53, 421-427.
Organisms: Homo sapiens
Substrates and products: ATP + 3-methylcrotonoyl-CoA + HCO3- -> ADP + phosphate + 3-methylglutaconyl-CoA
KM: 0.045 mM for ATP (37°C, pH 8.0, recombinant enzyme); 0.074 mM for 3-methylcrotonyl-CoA (37°C, pH 8.0, recombinant enzyme)
kcat: 4 s-1 for ATP (37°C, pH 8.0, recombinant enzyme); 4 s-1 for 3-methylcrotonyl-CoA (37°C, pH 8.0, recombinant enzyme)
Subunits: multimer (x * 60000 + 6 * 80000, 3-methylcrotonyl-CoA carboxylase is a heteromultimeric complex (MW: 500000 Da-800000 Da) that is composed of alpha and beta subunits (ratio 1:1) which are encoded by distinct genes. MCCCalpha is the larger subunit that has 725 amino acids, which contains the Met-Lys-Met biotin attachment domain near its COOH end. Human MCCCbeta is the small subunit that is composed of 563 amino acids, which functions as a carboxyltransferase, SDS-PAGE)
Molecular weight: 60000 Da (x * 60000 + 6 * 80000, 3-methylcrotonyl-CoA carboxylase is a heteromultimeric complex (MW: 500000 Da-800000 Da) that is composed of alpha and beta subunits (ratio 1:1) which are encoded by distinct genes. MCCCalpha is the larger subunit that has 725 amino acids, which contains the Met-Lys-Met biotin attachment domain near its COOH end. Human MCCCbeta is the small subunit that is composed of 563 amino acids, which functions as a carboxyltransferase, SDS-PAGE); 80000 Da (x * 60000 + 6 * 80000, 3-methylcrotonyl-CoA carboxylase is a heteromultimeric complex (MW: 500000 Da-800000 Da) that is composed of alpha and beta subunits (ratio 1:1) which are encoded by distinct genes. MCCCalpha is the larger subunit that has 725 amino acids, which contains the Met-Lys-Met biotin attachment domain near its COOH end. Human MCCCbeta is the small subunit that is composed of 563 amino acids, which functions as a carboxyltransferase, SDS-PAGE)
Cloning: use of baculovirus system to express functionally active human recombinant 3-methylcrotonyl-CoA carboxylase
Names used: 3-methylcrotonyl-CoA carboxylase; MCCC

Aguilar, J.A.; Diaz-Perez, C.; Diaz-Perez, A.L.; Rodriguez-Zavala, J.S.; Nikolau, B.J.; Campos-Garcia, J. Substrate specificity of the 3-methylcrotonyl coenzyme A (CoA) and geranyl-CoA carboxylases from Pseudomonas aeruginosa (2008), J. Bacteriol., 190, 4888-4893.
Organisms: Pseudomonas aeruginosa
Natural substrates and products: ATP + 3-methylcrotonoyl-CoA + HCO3- -> ADP + phosphate + 3-methylglutaconyl-CoA; geranyl-CoA carboxylase, GCCase, may substitute for MCCase in leucine catabolism, both the MCCase and GCCase enzymes play important roles in the leucine and acyclic terpene catabolic pathways, overview
Substrates and products: ATP + 3-methylcrotonoyl-CoA + HCO3- -> ADP + phosphate + 3-methylglutaconyl-CoA (substrate of MCCase, EC 6.4.1.4, and GCCAse, EC 6.4.1.5); MCCase shows no activity with geranyl-CoA, while the geranyl-CoA carboxylase, EC 6.4.1.5, is also active with 3-methylcrotonoyl-CoA in addition to the preferred substrate geranyl-CoA
Cofactors: ATP
Metals and ions: Mg2+
KM: MCCase activity shows sigmoidal kinetics for all the substrates and non-Michaelis-Menten kinetics, overview; 0.0008 mM for HCO3- (pH 8.0, 30°C, recombinant methylcrotonyl-CoA carboxylase); 0.0098 mM for 3-methylcrotonoyl-CoA (pH 8.0, 30°C, recombinant methylcrotonyl-CoA carboxylase); 0.01 mM for ATP (pH 8.0, 30°C, recombinant geranyl-CoA carboxylase); 0.013 mM for ATP (pH 8.0, 30°C, recombinant methylcrotonyl-CoA carboxylase); 0.014 mM for 3-methylcrotonoyl-CoA (pH 8.0, 30°C, recombinant geranyl-CoA carboxylase)
pH optimum: 8.5 (native and recombinant enzyme)
Temperature optimum: 37 °C (native and recombinant enzyme)
Cloning: expression of His-tagged MCCase in Escherichia coli strain BL21
Purification: recombinant His-tagged MCCase from Escherichia coli strain BL21 by avidin affinity chromatography
Names used: 3-methylcrotonyl coenzyme A carboxylase; MC-CoA carboxylase; MCCase

Mock, D.M. Marginal biotin deficiency is common in normal human pregnancy and is highly teratogenic in mice (2009), J. Nutr., 139, 154-157.
Organisms: Homo sapiens, Mus musculus
Protein: pregnant women [Homo sapiens]; pregnant mice [Mus musculus]
Natural substrates and products: ATP + 3-methylcrotonoyl-CoA + HCO3- -> ADP + phosphate + 3-methylglutaconyl-CoA [Mus musculus, Homo sapiens]; induced marginal biotin deficiency increases urinary excretion of 3-hydroxyisovaleric acid caused by decreased activity of the biotin-dependent enzyme beta-methylcrotonyl-CoA carboxylase, and decreased activity of the biotin-dependent enzyme propionyl-CoA carboxylase in peripheral blood lymphocytes, overview. Relation of biotin deficiency during pregnancy to teratogenesis, biotin deficiency does cause human birth defects, overview [Homo sapiens]; induced marginal biotin deficiency increases urinary excretion of 3-hydroxyisovaleric acid caused by decreased activity of the biotin-dependent enzyme beta-methylcrotonyl-CoA carboxylase, and decreased activity of the biotin-dependent enzyme propionyl-CoA carboxylase in peripheral blood lymphocytes, overview. Relation of biotin deficiency during pregnancy to teratogenesis, in mice a marginal degree of biotin deficiency in the dam causes a severe degree of deficiency in the fetus, overview [Mus musculus]
Cofactors: ATP [Mus musculus, Homo sapiens]
Metals and ions: Mg2+ [Mus musculus, Homo sapiens]
Activators (+): biotin (dependent on) [Mus musculus, Homo sapiens]
Source tissue: lymphocyte (from peripheral blood) [Mus musculus, Homo sapiens]
Names used: beta-methylcrotonyl-CoA carboxylase [Mus musculus, Homo sapiens]

Arnold, G.L.; Koeberl, D.D.; Matern, D.; Barshop, B.; Braverman, N.; Burton, B.; Cederbaum, S.; Fiegenbaum, A.; Garganta, C.; Gibson, J.; Goodman, S.I.; Harding, C.; Kahler, S.; Kronn, D.; Longo, N. A Delphi-based consensus clinical practice protocol for the diagnosis and management of 3-methylcrotonyl CoA carboxylase deficiency (2008), Mol. Genet. Metab., 93, 363-370.
Organisms: Homo sapiens
Natural substrates and products: ATP + 3-methylcrotonoyl-CoA + HCO3- -> ADP + phosphate + 3-methylglutaconyl-CoA (a step in the metabolism of leucine into 3-methylcrotonyl CoA and related metabolites, overview); children with 3-MCC deficiency show mental retardation or metabolic disturbances including ketoacidosis, hypoglycemia, or Reye syndrome, but 3-MCC deficiency can also occur in asymptomatic individuals or as non-specific fasting intolerance with normal neurological outcome, overview. The deficiency is diagnozed by 3-methylcrotonylglycine content in the urine
Substrates and products: ATP + 3-methylcrotonoyl-CoA + HCO3- -> ADP + phosphate + 3-methylglutaconyl-CoA
Cofactors: ATP
Metals and ions: Mg2+
Names used: 3-MCC; 3-methylcrotonyl CoA carboxylase

Stucki, M.; Suormala, T.; Fowler, B.; Valle, D.; Baumgartner, M.R. Cryptic exon activation by disruption of exon splice enhancer: novel mechanism causing 3-methylcrotonyl-CoA carboxylase deficiency (2009), J. Biol. Chem., 284, 28953-28957.
Organisms: Homo sapiens
Protein: patient with 3-methylcrotonyl-CoA carboxylase deficiency
Application: medicine (studies of the c.1054G3A mutation in exon 11 of subunit MCCB detected in the homozygous state in a patient with 3-methylcrotonyl-CoA carboxylase deficiency. Sequence analysis of MCCB cDNA revealed two overlapping transcripts, one containing the normal 73 bp of exon 11 including the missense mutation c.1054G3A, i.e. p.G352R, the other with exon 11 replaced by a 64-bp sequence from intron 10, i.e. cryptic exon 10a that maintains the reading frame and is flanked by acceptable splice consensus sites. Both transcripts lack detectable 3-methylcrotonyl-CoA carboxylase activity. The reduction in utilization of exon 11 associated with the c.1054G3A mutation is due to alteration of this exon splice enhancer)

Eminoglu, F.T.; Ozcelik, A.A.; Okur, I.; Tumer, L.; Biberoglu, G.; Demir, E.; Hasanoglu, A.; Baumgartner, M.R. 3-Methylcrotonyl-CoA carboxylase deficiency: phenotypic variability in a family (2009), J. Child Neurol., 24, 478-481.
Organisms: Homo sapiens
Protein: family with 3-methylcrotonyl-CoA carboxylase deficiency
Application: medicine (study of a family with 3-methylcrotonyl-CoA carboxylase deficiency with different clinical features. The three patients display elevated urinary 3-hydroxyisovaleric acid and 3-methylcrotonylglycine, elevated 3-hydroxyisovalerylcarnitine and decreased free carnitine levels. Methylcrotonyl-CoA carboxylase activity in cultured fibroblasts displays a low residual activity of 2.2% of the median control value while propionyl-CoA carboxylase activity is normal in the index patient. Mutation analysis reveals a large homozygous deletion of 2264 bp, i.e. c.873รพ4524_6787de12264 in the subunit MCCA gene)

Horvath, T.; Stratton, S.; Bogusiewicz, A.; Owen, S.; Mock, D.; Moran, J. Quantitative measurement of urinary excretion of 3-hydroxyisovaleryl carnitine by LC-MS/MS as an indicator of biotin status in humans (2010), Anal. Chem., 82, 9543-9548.
Organisms: Homo sapiens
Natural substrates and products: ATP + 3-methylcrotonoyl-CoA + HCO3- -> ADP + phosphate + 3-methylglutaconyl-CoA
Cofactors: ATP; biotin (dependent on)
Function: malfunction (marginal biotin deficiency reduces the enzymatic activity of MCC, thereby causing impairment in leucine catabolism)
Localisation: mitochondrion
Names used: 3-methylcrotonyl-CoA carboxylase; MCC

Nguyen, K.; Naviaux, R.; Patra, S.; Barshop, B.; Nyhan, W. Novel mutations in the human MCCA and MCCB gene causing methylcrotonylglycinuria (2011), Mol. Genet. Metab., 102, 218-221.
Organisms: Homo sapiens
Substrates and products: ATP + 3-methylcrotonoyl-CoA + HCO3- -> ADP + phosphate + 3-methylglutaconyl-CoA
Cofactors: ATP
Function: malfunction (deficiency of 3-methylcrotonyl-CoA carboxylase causes methylcrotonylglycinuria)
Source tissue: mononuclear cell
Variants: G46E (the mutation of the MCCA gene is associated with methylcrotonylglycinuria); G517R (the mutation of the MCCB gene is associated with methylcrotonylglycinuria); L355F (the mutation of the MCCB gene is associated with methylcrotonylglycinuria); the IVS7-1GNA splice site mutation of the MCCB gene is associated with methylcrotonylglycinuria and shows 31fold reduced activity compared to the wild type; Q477R (the mutation of the MCCB gene is associated with methylcrotonylglycinuria); Y520S (the mutation of the MCCB gene is associated with methylcrotonylglycinuria)
Names used: 3-methylcrotonyl-CoA carboxylase; MCC; MCCA (isoform); MCCB (isoform)

Diaz-Perez, C.; Diaz-Perez, A.L.; Rodriguez-Zavala, J.S.; Campos-Garcia, J. Structural evidence for the involvement of the residues Ser187 and Tyr422 in substrate recognition in the 3-methylcrotonyl-coenzyme A carboxylase from Pseudomonas aeruginosa (2013), J. Biochem., 154, 291-297.
Organisms: Pseudomonas aeruginosa
Protein: liuD (Q9I299), liuB (Q9I297) (Q9I299, alpha-subunit and Q9I297, beta-subunit)
Substrates and products: ATP + 3-methylcrotonoyl-CoA + HCO3- -> ADP + phosphate + 3-methylglutaconyl-CoA
KM: 0.179 mM for 3-methylcrotonoyl-CoA (beta-subunit mutant G423A, pH and temperature not specified in the publication); 0.216 mM for 3-methylcrotonoyl-CoA (wild-type, pH and temperature not specified in the publication); 0.309 mM for 3-methylcrotonoyl-CoA (beta-subunit mutant R51A, pH and temperature not specified in the publication); 0.315 mM for 3-methylcrotonoyl-CoA (beta-subunit mutant F417Y/G423A, pH and temperature not specified in the publication); 0.514 mM for 3-methylcrotonoyl-CoA (beta-subunit mutant F417Y, pH and temperature not specified in the publication)
kcat: 0.43 s-1 for 3-methylcrotonoyl-CoA (beta-subunit beta-subunit mutant R51A, pH and temperature not specified in the publication); 0.66 s-1 for 3-methylcrotonoyl-CoA (beta-subunit mutant G423A, pH and temperature not specified in the publication); 0.96 s-1 for 3-methylcrotonoyl-CoA (wild-type, pH and temperature not specified in the publication); 1.45 s-1 for 3-methylcrotonoyl-CoA (beta-subunit mutant F417Y/G423A, pH and temperature not specified in the publication); 2.76 s-1 for 3-methylcrotonoyl-CoA (beta-subunit mutant F417Y, pH and temperature not specified in the publication)
kcat/KM: 1.39 mM-1 s-1 for 3-methylcrotonoyl-CoA (beta-subunit mutant R51A, pH and temperature not specified in the publication); 3.68 mM-1 s-1 for 3-methylcrotonoyl-CoA (beta-subunit mutant G423A, pH and temperature not specified in the publication); 4.4 mM-1 s-1 for 3-methylcrotonoyl-CoA (wild-type, pH and temperature not specified in the publication); 4.6 mM-1 s-1 for 3-methylcrotonoyl-CoA (beta-subunit mutant F417Y/G423A, pH and temperature not specified in the publication); 5.36 mM-1 s-1 for 3-methylcrotonoyl-CoA (beta-subunit mutant F417Y, pH and temperature not specified in the publication)
Variants: F417Y (beta-subunit mutant retains activity, kcat/Km increased compared to wild-type, kcat (3-methylcrotonoyl-CoA) increased compared to wild-type, Km (3-methylcrotonoyl-CoA) increased compared to wild-type); F417Y/G423A (beta-subunit mutant retains activity, kcat/Km similar to wild-type, kcat (3-methylcrotonoyl-CoA) increased compared to wild-type, Km (3-methylcrotonoyl-CoA) increased compared to wild-type); G423A (beta-subunit mutant retains activity, kcat/Km decreased compared to wild-type, kcat (3-methylcrotonoyl-CoA) decreased compared to wild-type, Km (3-methylcrotonoyl-CoA) slightly decreased compared to wild-type); R51A (beta-subunit mutant retains activity, kcat/Km decreased compared to wild-type, kcat (3-methylcrotonoyl-CoA) decreased compared to wild-type, Km (3-methylcrotonoyl-CoA) slightly increased compared to wild-type); S187A (beta-subunit mutant shows no enzymatic activity); Y422D (beta-subunit mutant shows no enzymatic activity)
Cloning: expressed in Escherichia coli
Names used: 3-methylcrotonyl-coenzyme A; Pa-MCCase

Huang, C.S.; Ge, P.; Zhou, Z.H.; Tong, L. An unanticipated architecture of the 750-kDa holoenzyme of 3-methylcrotonyl-CoA carboxylase (2012), Nature, 481, 219-223.
Organisms: Pseudomonas aeruginosa
Protein: liuD (Q9I299), liuB (Q9I297) (Q9I299, alpha-subunit and Q9I297, beta-subunit)
Crystal structure: crystal structures of the Pseudomonas aeruginosa MCC (PaMCC) holoenzyme, alone and in complex with coenzyme A are shown at 2.9 and 3.5 A resolution respectively. The structures show that the architecture and overall shape of PaMCC are strikingly different when compared to propionyl-CoA carboxylase
Cloning: the alpha and beta subunits of PaMCC are co-expressed in Escherichia coli as His-tagged fusion proteins
Names used: PaMCC

Ding, G.; Che, P.; Ilarslan, H.; Wurtele, E.S.; Nikolau, B.J. Genetic dissection of methylcrotonyl CoA carboxylase indicates a complex role for mitochondrial leucine catabolism during seed development and germination (2012), Plant J., 70, 562-577.
Organisms: Arabidopsis thaliana
Protein: MCCA (Q42523), MCCB (Q9LDD8)
Function: malfunction (T-DNA and transposon-tagged mutant alleles of the MCCA and MCCB genes of Arabidopsis thaliana are recovered. Mutations in either MCCA or MCCB block mitochondrial Leu catabolism. Under light deprivation conditions, the hyper-accumulation of Leu, 3-methylcrotonyl CoA and isovaleryl CoA indicates that mitochondrial and peroxisomal Leu catabolism pathways are independently regulated. Block in mitochondrial Leu catabolism is associated with an impaired reproductive growth phenotype. The decreased seed germination phenotype is only observed for homozygous mutant seeds)
Crystal structure: crystal structures diffracted to 1.5 A resolution of the Pseudomonas aeruginosa MCC (PaMCC) holoenzyme are shown, alone and in complex with coenzyme A. The structures show that the architecture and overall shape of PaMCC are strikingly different when compared to propionyl-CoA carboxylase
Names used: MCCA (gene name for MCCA subunit of MCCAase); MCCase; MCCB (gene name for MCCB subunit of MCCAase)

Diaz-Perez, C.; Rodriguez-Zavala, J.S.; Diaz-Perez, A.L.; Campos-Garcia, J. Co-expression of alpha and beta subunits of the 3-methylcrotonyl-coenzyme A carboxylase from Pseudomonas aeruginosa (2012), World J. Microbiol. Biotechnol., 28, 1185-1191.
Organisms: Pseudomonas aeruginosa
Protein: liuD (Q9I299), liuB (Q9I297) (Q9I299, alpha-subunit and Q9I297, beta-subunit)
Substrates and products: ATP + 3-methylcrotonoyl-CoA + HCO3- -> ADP + phosphate + 3-methylglutaconyl-CoA
KM: 0.168 mM for 3-methylcrotonoyl-CoA (Vmax: 430 nmol/mg/min, pH and temperature not specified in the publication)
Subunits: heterotetramer (co-expressed subunits form an (alpha-beta)4 complex that suffer a modification of its oligomerization)
Molecular weight: 490000 Da (gel filtration)
pH optimum: 9 (recombinant enzyme)
Temperature optimum: 30 °C (recombinant enzyme)
Crystal structure: crystal structures diffracted to 1.5 A resolution of the Pseudomonas aeruginosa MCC (PaMCC) holoenzyme are shown, alone and in complex with coenzyme A. The structures show that the architecture and overall shape of PaMCC are strikingly different when compared to propionyl-CoA carboxylase
Cloning: MCCase subunits are co-expressed in Escherichia coli in the same plasmid and purified in one step by affinity chromatography using the LiuD-His tag protein interacting with the LiuB-S tag recombinant protein
Names used: 3-methylcrotonyl coenzyme-A carboxylase; liuB (encoding beta subunit of MCCase); liuD (encoding alpha subunit of MCCase); MCCase

Jurado, A.; Huang, C.; Zhang, X.; Zhou, Z.; Tong, L. Structure and substrate selectivity of the 750-kDa alpha6beta6 holoenzyme of geranyl-CoA carboxylase (2015), Nat. Commun., 6, 8986 .
Organisms: Pseudomonas aeruginosa, Pseudomonas aeruginosa DSM 22644
Protein: liuB (Q9I297) [Pseudomonas aeruginosa, Pseudomonas aeruginosa DSM 22644]
Crystal structure: comparison of structures, beta subunit hexamers of 3-methylcrotonyl-CoA carboxylase and geranyl-CoA carboxylase, EC 6.4.1.5. Structural differences in the active site region of both enzymes explain their distinct substrate preferences and support two distinct lineages of biotin-dependent acyl-CoA carboxylases, one carboxylating the alpha carbon of a saturated organic acid and the other carboxylating the gamma carbon of an alpha-beta unsaturated acid. A glycine residue in geranyl-CoA carboxylase is replaced by phenylalanine in 3-methylcrotonyl-CoA carboxylase, which blocks access by the larger geranyl-CoA substrate [Pseudomonas aeruginosa]
Names used: liuB [Pseudomonas aeruginosa]

Ge, F.; Huang, W.; Chen, Z.; Zhang, C.; Xiong, Q.; Bowler, C.; Yang, J.; Xu, J.; Hu, H. Methylcrotonyl-CoA carboxylase regulates triacylglycerol accumulation in the model diatom Phaeodactylum tricornutum (2014), Plant Cell, 26, 1681-1697 .
Organisms: Phaeodactylum tricornutum
Function: physiological function (inhibition of MCC2 expression by RNA interference disturbs the flux of carbon (mainly in the form of leucine) toward branched-chain amino acid degradation, resulting in decreased triacylglycerol accumulation. MCC2 inhibition also gives rise to incomplete utilization of nitrogen, thus lowering biomass during the stationary growth phase)
Expression: up-regulated (expression is significantly upregulated at both the mRNA and protein levels during triacylglycerol accumulation)
Names used: Mcc2